# SCF(COI1) ubiquitin ligase complex, variant CUL1-RBX1B-ASK5
Organism: Arabidopsis thaliana
Complex Portal accession: CPX-1453
Also called: Cullin-Really Interesting New Gene E3 Ligase 1; Cullin-RING E3 ubiquitin ligase 1; SCF-COI1 ubiquitin-ligase complex; CRL1 complex; Cullin-RING Ligase 1 complex; Cullin-RING ubiquitin Ligase 1 complex
Assembly: Heterotetramer

SCF(COI1) is a member of the SCF (Skp1-Cullin-F-box) E3 ubiquitin ligase family, which catalyse the last step of ubiquitination cascade, promoting transfer of ubiquitin from an E2 enzyme to form a covalent bond with a substrate lysine. It perceives jasmonate signal and degrades Jasmonate ZIM Domain (JAZ) proteins, which repress the transcription factor MYC2 (Q39204) that binds to cis-acting elements of jasmonate response genes.

Properties: CUL1 is rigid and elongated and functions as a scaffold in the complex. ASK5 binds to the N-terminal Cullin repeat region 1 of CUL1 (CR1) and acts as an adapter recruiting the F-box protein COI1 which binds jasmonate and the substrate JAZ proteins. RBX1B binds to the C-terminal cullin-homology domain of CUL1 (CH) and recruits the E2 enzyme. N-terminal tri-helical F-box motif of COI1 binds to ASK5 via its C-terminal horseshoe-shaped solenoid domain formed by 18 tandem leucine-rich repeats (LRR). The top surface of the COI1 LRR domain has three long intra-repeat loops (loop-2, loop-12 and loop-14) that are involved in hormone and polypeptide substrate binding. The short Glu200-Val220 sequence of JAZ family protein TIFY10A (Q9LMA8) functions as the JAZ1 degron. Inositol pentakisphosphate functions as a cofactor of COI1 and potentiates jasmonate perception by the complex.

Gene Ontology: SCF ubiquitin ligase complex (GO:0019005); jasmonic acid mediated signaling pathway (GO:0009867); response to jasmonic acid (GO:0009753)

Components:
jasmonates (CHEBI:24937), 1 copy
zinc(2+) (CHEBI:29105), 3 copies
COI1 (Coronatine-insensitive protein 1, UniProt O04197), 1 copy
CUL1 (Cullin-1, UniProt Q94AH6), 1 copy
ASK5 (SKP1-like protein 5, UniProt Q9M1X4), 1 copy
RBX1B (RING-box protein 1b, UniProt Q9M2B0), 1 copy

EC: 2.3.2.27
Evidence: biological system reconstruction evidence based on inference from background scientific knowledge used in manual assertion (ECO:0005547)
References: PMID 21554755, PMID 20927106